MNXR193851: reaction in the MetaNetX namespace

Reaction: (3-amino-4-hydroxyphenyl)arsonous acid (MNXM1132872) + 2 glutathione (MNXM490899) = HAPA (III)-glutathione complex (MNXM1132878) + 2 H2O (WATER)
Mass and charge balanced.
Compounds:
- (3-amino-4-hydroxyphenyl)arsonous acid (MNXM1132872; metacycM:CPD-24365), C6H8AsNO3, charge 0, SMILES NC1=C(O)C=CC([As](O)O)=C1
- glutathione (MNXM490899; chebi:57925), C10H16N3O6S, charge -1, SMILES [NH3+][C@@H](CCC(=O)N[C@@H](CS)C(=O)NCC(=O)[O-])C(=O)[O-]
- HAPA (III)-glutathione complex (MNXM1132878; metacycM:CPD-24372), C26H36AsN7O13S2, charge -2, SMILES NC1=C(O)C=CC([As](SC[C@H](NC(=O)CC[C@H]([NH3+])C(=O)[O-])C(=O)NCC(=O)[O-])SC[C@H](NC(=O)CC[C@H]([NH3+])C(=O)[O-])C(=O)NCC(=O)[O-])=C1
- H2O (WATER; mnx:WATER), H2O, charge 0, SMILES [H]O[H]

The same reaction in each source database:
- MetaCyc RXN-22362: (3-amino-4-hydroxyphenyl)arsonous acid + 2 glutathione => HAPA (III)-glutathione complex + 2 H2O
